Complex: Bni4p/Glc7p complex
Organism: Saccharomyces cerevisiae S288C
Source: CYC2008 curated catalogue

Subunits:
- BNI4
- GLC7

Method: Two-hybrid,Affinity Capture-Western
References: PMID 12529424